# IDH1
Organism: Homo sapiens

Complexes listed under this subunit:
- HT_SC_Cluster188: IDH1, IDH2, SPOUT1 [Compleat]
- Isocitrate dehydrogenase [NADP], cytoplasmic: IDH1 x2 [CORUM, PDB; PMID 15173171; PDB:4l04, PDB:8vhe, PDB:6pay, PDB:6bl1, PDB:5yfn, PDB:3mar, PDB:8vhb, PDB:3map]